Pathway: L-isoleucine biosynthesis
Organism: Shewanella baltica (strain OS185)

Class: Amino-acid biosynthesis

Sub-pathway: L-isoleucine from 2-oxobutanoate
Step 3 of 4: Dihydroxy-acid dehydratase, gene ilvD (Shew185_4007), UniProt A6WTI9, EC 4.2.1.9
  (2R)-2,3-dihydroxy-3-methylbutanoate => 3-methyl-2-oxobutanoate + H2O [RHEA:24809]
  (2R,3R)-2,3-dihydroxy-3-methylpentanoate => (S)-3-methyl-2-oxopentanoate + H2O [RHEA:27694]
  Cofactors: [2Fe-2S] cluster, Mg(2+)
  Function: Functions in the biosynthesis of branched-chain amino acids. Catalyzes the dehydration of (2R,3R)-2,3-dihydroxy-3-methylpentanoate (2,3-dihydroxy-3-methylvalerate) into 2-oxo-3-methylpentanoate (2-oxo-3-methylvalerate) and of (2R)-2,3-dihydroxy-3-methylbutanoate (2,3-dihydroxyisovalerate) into 2-oxo-3-methylbutanoate (2-oxoisovalerate), the penultimate precursor to L-isoleucine and L-valine, respectively.
  Evidence for the pathway: by sequence model
